# (Glc)2 (GlcA)1 (Man6Ac)1 (*)2
KEGG glycan G12857

Properties:
- Composition: (Glc)2 (GlcA)1 (Man6Ac)1 (*)2

Cross-references:
- GlyTouCan: G11517RT
- JCGGDB: JCGG-STR006352

References:
- Ridout M et al. Synergistic interactions between the genetically modified bacterial polysaccharide P2 and carob or konjac mannan. Carbohydr Res 339:2233-9 (2004) PMID:15337451
